MNXR167615: reaction in the MetaNetX namespace

Reaction: (2E,17Z,20Z,23Z,26Z)-dotriacontapentaenoyl-CoA (MNXM145977) + H2O (WATER) = (3R)-hydroxy-(17Z,20Z,23Z,26Z)-dotriacontatetraenoyl-CoA (MNXM146001)
Mass and charge balanced.
Compounds:
- (2E,17Z,20Z,23Z,26Z)-dotriacontapentaenoyl-CoA (MNXM145977; chebi:76434), C53H84N7O17P3S, charge -4, SMILES CCCCC/C=C\C/C=C\C/C=C\C/C=C\CCCCCCCCCCCCC/C=C/C(=O)SCCNC(=O)CCNC(=O)[C@H](O)C(C)(C)COP(=O)([O-])OP(=O)([O-])OC[C@H]1O[C@@H](N2C=NC3=C2N=CN=C3N)[C@H](O)[C@@H]1OP(=O)([O-])[O-]
- H2O (WATER; mnx:WATER), H2O, charge 0, SMILES [H]O[H]
- (3R)-hydroxy-(17Z,20Z,23Z,26Z)-dotriacontatetraenoyl-CoA (MNXM146001; chebi:76432), C53H86N7O18P3S, charge -4, SMILES CCCCC/C=C\C/C=C\C/C=C\C/C=C\CCCCCCCCCCCCC[C@@H](O)CC(=O)SCCNC(=O)CCNC(=O)[C@H](O)C(C)(C)COP(=O)([O-])OP(=O)([O-])OC[C@H]1O[C@@H](N2C=NC3=C2N=CN=C3N)[C@H](O)[C@@H]1OP(=O)([O-])[O-]

The same reaction in each source database:
- Rhea 39387: (3R)-hydroxy-(17Z,20Z,23Z,26Z)-dotriacontatetraenoyl-CoA = (2E,17Z,20Z,23Z,26Z)-dotriacontapentaenoyl-CoA + H2O
